salicylate biosynthesis II

Organism: Arabidopsis thaliana
Source: AraCyc 15.0

Steps:
1. H+ + benzoyl-CoA + oxygen + NADPH => salicyloyl-CoA + H2O + NADP+ (RXN-2008)
   no enzyme is linked to this step in the database
2. salicyloyl-CoA + H2O => H+ + salicylate + coenzyme A (EC 3.1.2; RXN-2009)
   no enzyme is linked to this step in the database

Identifier: PWY-981
Synonyms: salicylic acid biosynthesis
Pathway class: Salicylate Biosynthesis
Linked pathways: salicylate -> volatile benzenoid biosynthesis I (ester formation); benzoyl-CoA -> volatile benzenoid biosynthesis I (ester formation)
Evidence: author statement
References: PMID 11734859, 18451262

Summary:
Salicylate (SA) is common throughout the plant kingdom and is also found in bacteria. It is an important regulator of induced plant resistance to pathogens. 

Salicylic acid can be synthesized from cinnamate. Previous isotope feeding experiments in tobacco and other higher plants, including rice, demonstrated that the direct precursor of salicylic acid is free benzoic acid [PMID 12231938, 9765542]. Benzoic acid is synthesized by cinnamate chain shortening reactions via the so-called β-oxidation, analogous to fatty acid β-oxidation [PMID 11219576]. Benzoic acid is then converted to salicylic acid by benzoic acid 2-hydroxylase [PMID 7479795]. Recent studies in tobacco indicated that conjugated benzoic acid, CoA thioesters or glucose esters, are more likely to be the precursors of salicylic acid [PMID 11154339]. More recent genetic studies in Arabidopsis have shown that salicylic acid can also be synthesized from chorismate and that the bulk of salicylic acid is produced from chorismate (see salicylate biosynthesis I) [PMID 11734859, 12167322]. However, the presence of Salicylate in ics1 ics2 double mutants argues for the presence of an alternative SA biosynthetic route in Arabidopsis [PMID 18451262].
